End piece
Organism: Homo sapiens
Source: HPA subcellular, additional location

Members (6):
1. ATP5F1A, CBL, DYNC1I2, KIF5B, MT-CO1, USH2A